A KEGG ortholog group

Functional classification
KEGG Orthology (KO) > Not Included in Pathway or Brite > Unclassified: metabolism > Energy metabolism

Name of this ortholog: flavodoxin I
KEGG ortholog K03839
Symbol: fldA, nifF, isiB

Genes in model organisms
Escherichia coli K-12 MG1655: fldA
Bacillus subtilis subsp. subtilis 168: ykuN, ykuP
Synechocystis sp. PCC 6803: isiB

Cross-references
COG: COG0716

References
Bennett LT et al. Isolation, sequencing, and mutagenesis of the nifF gene encoding flavodoxin from Azotobacter vinelandii. J Biol Chem 263:1364-9 (1988) PMID:3121629
